A KEGG ortholog group

Functional classification
KEGG Orthology (KO) > Not Included in Pathway or Brite > Poorly characterized > General function prediction only

Name of this ortholog: putative lipoprotein
KEGG ortholog K05811
Symbol: yfiM

Genes in model organisms
Escherichia coli K-12 MG1655: yfiM
Pseudomonas aeruginosa PAO1: PA0488

Cross-references
COG: COG5544
